Oliveira2020 - Extended E. coli Central Carbon Metabolism from Glucose (BioModels MODEL2010030001)

The kinetic model of E. coli central carbon metabolism developed by Millard et al. 2016 was extended to include the production Glycerol, Malonyl-CoA, and Beta-Alanine. This model was then used as a base to insert three independent heterologous pathways for 3-hydroxypropionate and acrylic acid production.
Publication: A kinetic model of the central carbon metabolism for acrylic acid production in Escherichia coli | Alexandre Oliveira, Joana Rodrigues, Eugénio Ferreira, Rodrigues LR, Oscar Dias | BioRxiv , 5/ 2020 , DOI: 10.1101/2020.05.13.093294 | Centre of Biological Engineering - University of Minho | Acrylic acid is a value-added chemical used in industry to produce diapers, coatings, paints, and adhesives, among many others. Due to its economic importance, there is currently a need for new and sustainable ways to synthesise it. Recently, the focus has been laid in the use of Escherichia coli to express the full bio-based pathway using 3-hydroxypropionate as an intermediary through three distinct pathways (glycerol, malonyl-CoA, and β-alanine). Hence, the goals of this work were to use COPASI software to assess which of the three pathways has a higher potential for industrial-scale production, from either glucose or glycerol, and identify potential targets to improve the biosynthetic pathways yields. When compared to the available literature, the models developed during this work successfully predict the production of 3-hydroxypropionate, using glycerol as carbon source in the glycerol pathway, and using glucose as a carbon source in the malonyl-CoA and β-alanine pathways. Finally, this work allowed to identify four potential over-expression targets (glycerol-3-phosphate dehydrogenase (G3pD), acetyl-CoA carboxylase (AccC), aspartate aminotransferase (AspAT), and aspartate carboxylase (AspC)) that should, theoretically, result in higher AA yields.

Format: SBML (L2V4)

Annotations: hasProperty